Regulon: MetR regulon
Organism: Serratia proteamaculans 568
Source: RegPrecise 3
Regulator type: Transcription factor
Regulation mode: repressor (activator)
Size: 11 genes in 10 operons
Method: comparative genomics reconstruction; positions are relative to the first gene's start codon
Biological process: Methionine biosynthesis
Effector: Homocysteine
Regulator family: LysR
Regulator locus tag: Spro_0241
Regulog: MetR - Enterobacteriales

Regulated operons:
Operon metF
  Sites: GTGAAATTCTTTCTC at -161 (score 4.2); GTGAGGATTAATCAT at -139 (score 3.8); ATGAGTTTTTTTCAC at 0 (score 4.6)
  metF (Spro_4784): 5,10-methylenetetrahydrofolate reductase (EC 1.5.1.20)
Operon metR
  Sites: CTGAGCTTTTTTCAG at -174 (score 4.2); GTGAAGGACTCTCAT at -13 (score 4.7)
  metR (Spro_0241): Homocysteine-responsive transcriptional regulator of methionine metabolism, LysR family
Operon luxS
  Site: ATGCGCGTCTTTCAC at -101 (score 4.1)
  luxS (Spro_0848): S-ribosylhomocysteine lyase (EC 4.4.1.21) / Autoinducer-2 production protein LuxS
Operon metH
  Site: CTGAAAAACTCTCAA at -166 (score 4.5)
  metH (Spro_4490): 5-methyltetrahydrofolate--homocysteine methyltransferase (EC 2.1.1.13)
Operon hmp
  Site: ATGCGGTTTTTTCAT at -169 (score 4.4)
  hmp (Spro_3639): Flavohemoprotein (Hemoglobin-like protein) (Flavohemoglobin) (Nitric oxide dioxygenase) (EC 1.14.12.17)
Operon glyA
  Site: ATGAAAAAACCGCAT at -218 (score 4.4)
  glyA (Spro_3638): Serine hydroxymethyltransferase (EC 2.1.2.1)
Operon metA
  Site: ATGAAACATTTTCAC at -108 (score 5)
  metA (Spro_4504): Homoserine O-succinyltransferase (EC 2.3.1.46)
Operon metE
  Site: ATGAGAGTCCTTCAC at -107 (score 4.7)
  metE (Spro_0242): 5-methyltetrahydropteroyltriglutamate--homocysteine methyltransferase (EC 2.1.1.14)
Operon metE2
  Sites: ATGAATTTCTCTCAC at -177 (score 4.5); ATGAAAATTCTTCTA at -157 (score 4.1)
  metE2 (Spro_1044): Methionine synthase II, vitamin-B12 independent (EC 2.1.1.14)
Operon PF08908-metE2-2
  Site: ATGAATATGCCTCAT at -183 (score 4.4)
  PF08908 (Spro_3175): Protein of unknown function DUF1852
  metE2-2 (Spro_3176): Methionine synthase II, vitamin-B12 independent (EC 2.1.1.14)
